CFHR5
Organism: Homo sapiens
Identifier: Q9BXR6
Protein name: Complement factor H-related protein 5

Regulation collected from pathway and interaction resources:
Binding partners, no direction known: CREB3L1 [HINT, HuRI, IntAct; PMID 25910212, 32296183]

Intercellular roles and location: ecm, extracellular, intracellular, secreted, transmembrane